Measured equilibrium constants and enthalpies of enzyme-catalysed reactions
D-ribose 5-phosphate(aq) = D-ribulose 5-phosphate(aq)
  Tewari Y.B.; Steckler D.K.; Goldberg R.N.; J. Biol. Chem.; 263 3664 (1988). Method: calorimetry. Buffer: Tris (0.1 mol dm-3).
  - ΔH ~14 kJ/mol, T 298.15 K, pH 8.52
D-ribose 5-phosphate(aq) = D-ribulose 5-phosphate(aq)
  Casazza J.P.; Veech R.L.; J. Biol. Chem.; 261 690 (1986). Method: enzymatic assay and spectrophotometry. Buffer: phosphate (0.020 mol dm-3).
  - K' 0.83, T 311.15 K, pH 7, pMg 3, I 0.25 M, rating A
D-ribose 5-phosphate(aq) = D-ribulose 5-phosphate(aq)
  Axelrod B.; Jang R.; J. Biol. Chem.; 209 847 (1954). Method: enzymatic assay and spectrophotometry. Buffer: Tris (0.1 mol dm-3).
  - K' 0.264, T 298.65 K, pH 7, rating B
  - K' 0.323, T 310.15 K, pH 7, rating B
  - K' 0.164, T 273.15 K, pH 7, rating B
D-ribose 5-phosphate(aq) = D-ribulose 5-phosphate(aq)
  Bruns F.H.; Noltmann E.; Vahlhaus E.; Biochem. Z.; 330 483 (1958). Method: spectrophotometry. Buffer: Tris.
  - K' 0.28, T 310.15 K, pH 7.5, rating C
  - K' 0.31, T 273.15 K, pH 7.5, rating C
D-ribose 5-phosphate(aq) = D-ribulose 5-phosphate(aq)
  Dobrogosz W.J.; Demoss R.D.; Biochim. Biophys. Acta; 77 629 (1963). Method: spectrophotometry. Buffer: Tris (0.020 mol dm-3) + HCl.
  - K' 0.3, T 310.15 K, pH 7.6, rating C
D-ribose 5-phosphate(aq) = D-ribulose 5-phosphate(aq)
  Dickens F.; Williamson D.H.; Biochem. J.; 64 567 (1956). Method: chromatography and spectrophotometry. Buffer: Tris (0.1 mol dm-3).
  - K' 0.67, T 310.15 K, pH 7.4, rating C
D-ribose 5-phosphate(aq) = D-ribulose 5-phosphate(aq)
  Agosin M.; Aravena L.; Enzymologia; 22 281 (1960). Method: spectrophotometry. Buffer: Tris (0.05 mol dm-3) + HCl.
  - K' 0.179, T 298.15 K, pH 7.5, rating B
  - K' 0.312, T 311.15 K, pH 7.5, rating B
  - K' 0.227, T 304.15 K, pH 7.5, rating B
D-ribose 5-phosphate(aq) = D-ribulose 5-phosphate(aq)
  Tabachnick M.; Srere P.A.; Cooper J.; Racker E.; Arch. Biochem. Biophys.; 74 315 (1958). Method: enzymatic assay and spectrophotometry. Buffer: glycylglycine (0.056 mol dm-3).
  - K' 0.32, T 310.15 K, pH 7.5, rating B
D-ribose 5-phosphate(aq) = D-ribulose 5-phosphate(aq)
  Dickens F.; Williamson. D.H.; Nature; 176 400 (1955). Method: chromatography and spectrophotometry.
  - K' 0.59, T 310.15 K, pH 7, rating C

Thermodynamics of the reactions of ribose-5-phosphate isomerase (EC 5.3.1.6), NIST TECRDB.